Curated chemical-gene interactions, Comparative Toxicogenomics Database
Organism: Homo sapiens

The compound results in decreased expression of protein:
- BCL2, PCNA (PMID 24614111)

The compound results in increased oxidation of protein:
- SCO1 (PMID 23345593)

The compound affects the localization of protein:
- SLC31A2 (PMID 20194531)

Interactions in context:
- [the compound co-treated with pyrrolidine dithiocarbamic acid] inhibits the reaction [[Tetradecanoylphorbol Acetate co-treated with Ionomycin] results in increased expression of ACTB mRNA] (PMID 15477007)
- [pyrrolidine dithiocarbamic acid co-treated with the compound] results in increased expression of ARHGDIA mRNA (PMID 15477007)
- [the compound co-treated with pyrrolidine dithiocarbamic acid] inhibits the reaction [[Tetradecanoylphorbol Acetate co-treated with Ionomycin] results in increased expression of ATF4 mRNA] (PMID 15477007)
- the compound inhibits the reaction [ATP7A protein results in increased activity of TYR protein] (PMID 11092760)
- cupric chloride inhibits the reaction [the compound inhibits the reaction [ATP7A protein results in increased activity of TYR protein]] (PMID 11092760)
- [Penicillamine co-treated with the compound] promotes the reaction [CLU protein binds to ATP7A protein] (PMID 21242307)
- [Penicillamine co-treated with the compound] promotes the reaction [CLU protein binds to ATP7B protein] (PMID 21242307)
- [the compound co-treated with pyrrolidine dithiocarbamic acid] inhibits the reaction [[Tetradecanoylphorbol Acetate co-treated with Ionomycin] results in increased expression of BCL2A1 mRNA] (PMID 15477007)
- the compound inhibits the reaction [pyrrolidine dithiocarbamic acid inhibits the reaction [[Tetradecanoylphorbol Acetate co-treated with Ionomycin] results in increased expression of BCL2A1 mRNA]] (PMID 15477007)
- [the compound co-treated with pyrrolidine dithiocarbamic acid] inhibits the reaction [[Tetradecanoylphorbol Acetate co-treated with Ionomycin] results in decreased expression of CASP8 mRNA] (PMID 15477007)
- the compound inhibits the reaction [pyrrolidine dithiocarbamic acid inhibits the reaction [[Tetradecanoylphorbol Acetate co-treated with Ionomycin] results in decreased expression of CASP8 mRNA]] (PMID 15477007)
- the compound inhibits the reaction [pyrrolidine dithiocarbamic acid inhibits the reaction [TNF protein results in increased expression of CCL2 mRNA]] (PMID 11006087)
- [the compound co-treated with pyrrolidine dithiocarbamic acid] inhibits the reaction [[Tetradecanoylphorbol Acetate co-treated with Ionomycin] results in increased expression of CCL3 mRNA] (PMID 15477007)
- [the compound co-treated with pyrrolidine dithiocarbamic acid] inhibits the reaction [[Tetradecanoylphorbol Acetate co-treated with Ionomycin] results in increased expression of CCL3L1 mRNA] (PMID 15477007)
- [the compound co-treated with pyrrolidine dithiocarbamic acid] inhibits the reaction [[Tetradecanoylphorbol Acetate co-treated with Ionomycin] results in increased expression of CCT5 mRNA] (PMID 15477007)
- the compound inhibits the reaction [pyrrolidine dithiocarbamic acid inhibits the reaction [[Tetradecanoylphorbol Acetate co-treated with Ionomycin] results in increased expression of CCT5 mRNA]] (PMID 15477007)
- [the compound co-treated with pyrrolidine dithiocarbamic acid] inhibits the reaction [[Tetradecanoylphorbol Acetate co-treated with Ionomycin] results in increased expression of CD200 mRNA] (PMID 15477007)
- [the compound co-treated with pyrrolidine dithiocarbamic acid] inhibits the reaction [[Tetradecanoylphorbol Acetate co-treated with Ionomycin] results in increased expression of CD44 mRNA] (PMID 15477007)
- [the compound co-treated with pyrrolidine dithiocarbamic acid] inhibits the reaction [[Tetradecanoylphorbol Acetate co-treated with Ionomycin] results in decreased expression of CDH17 mRNA] (PMID 15477007)
- [pyrrolidine dithiocarbamic acid co-treated with the compound] results in increased expression of CDH17 mRNA (PMID 15477007)
- [pyrrolidine dithiocarbamic acid co-treated with the compound] results in increased expression of CNTNAP1 mRNA (PMID 15477007)
- [the compound co-treated with pyrrolidine dithiocarbamic acid] inhibits the reaction [[Tetradecanoylphorbol Acetate co-treated with Ionomycin] results in increased expression of COMT mRNA] (PMID 15477007)
- the compound inhibits the reaction [pyrrolidine dithiocarbamic acid promotes the reaction [[JUN protein binds to FOS protein] which results in increased expression of and results in increased activity of CP protein]] (PMID 17032174)
- the compound inhibits the reaction [pyrrolidine dithiocarbamic acid results in increased expression of CP protein] (PMID 17032174)
- [pyrrolidine dithiocarbamic acid co-treated with the compound] results in increased expression of CPSF1 mRNA (PMID 15477007)
- [pyrrolidine dithiocarbamic acid co-treated with the compound] results in increased expression of CREB1 mRNA (PMID 15477007)
- [the compound co-treated with pyrrolidine dithiocarbamic acid] inhibits the reaction [[Tetradecanoylphorbol Acetate co-treated with Ionomycin] results in increased expression of CREM mRNA] (PMID 15477007)
- [the compound co-treated with pyrrolidine dithiocarbamic acid] inhibits the reaction [[Tetradecanoylphorbol Acetate co-treated with Ionomycin] results in decreased expression of CUL5 mRNA] (PMID 15477007)
- [pyrrolidine dithiocarbamic acid co-treated with the compound] results in increased expression of DNAJB1 mRNA (PMID 15477007)
- the compound inhibits the reaction [pyrrolidine dithiocarbamic acid inhibits the reaction [[Tetradecanoylphorbol Acetate co-treated with Ionomycin] results in increased expression of DUSP4 mRNA]] (PMID 15477007)
- [the compound co-treated with pyrrolidine dithiocarbamic acid] inhibits the reaction [[Tetradecanoylphorbol Acetate co-treated with Ionomycin] results in increased expression of EGR2 mRNA] (PMID 15477007)
- [pyrrolidine dithiocarbamic acid co-treated with the compound] results in increased expression of EGR3 mRNA (PMID 15477007)
- the compound inhibits the reaction [copper histidine results in increased expression of FASN mRNA] (PMID 24170205)
- the compound inhibits the reaction [pyrrolidine dithiocarbamic acid inhibits the reaction [[Tetradecanoylphorbol Acetate co-treated with Ionomycin] results in increased expression of FOS protein]] (PMID 15477007)
- [the compound co-treated with pyrrolidine dithiocarbamic acid] inhibits the reaction [[Tetradecanoylphorbol Acetate co-treated with Ionomycin] results in decreased expression of FYB1 mRNA] (PMID 15477007)
- [the compound co-treated with pyrrolidine dithiocarbamic acid] inhibits the reaction [[Tetradecanoylphorbol Acetate co-treated with Ionomycin] results in decreased expression of GFRA2 mRNA] (PMID 15477007)
- [pyrrolidine dithiocarbamic acid co-treated with the compound] results in increased expression of GNAS mRNA (PMID 15477007)
- [the compound co-treated with pyrrolidine dithiocarbamic acid] inhibits the reaction [[Tetradecanoylphorbol Acetate co-treated with Ionomycin] results in decreased expression of GNLY mRNA] (PMID 15477007)
- [pyrrolidine dithiocarbamic acid co-treated with the compound] results in increased expression of GTF2H2C mRNA (PMID 15477007)
- [the compound co-treated with pyrrolidine dithiocarbamic acid] inhibits the reaction [[Tetradecanoylphorbol Acetate co-treated with Ionomycin] results in increased expression of HADHA mRNA] (PMID 15477007)
- [the compound co-treated with pyrrolidine dithiocarbamic acid] inhibits the reaction [[Tetradecanoylphorbol Acetate co-treated with Ionomycin] results in increased expression of HCK mRNA] (PMID 15477007)
- [Penicillamine co-treated with the compound] results in increased expression of HMOX1 protein (PMID 21242307)
- [pyrrolidine dithiocarbamic acid co-treated with the compound] results in increased expression of HNRNPUL1 mRNA (PMID 15477007)
- the compound inhibits the reaction [pyrrolidine dithiocarbamic acid promotes the reaction [[Tetradecanoylphorbol Acetate co-treated with Ionomycin] results in increased expression of HSPA8 mRNA]] (PMID 15477007)
- [pyrrolidine dithiocarbamic acid co-treated with the compound] results in increased expression of HSPA8 mRNA (PMID 15477007)
- [pyrrolidine dithiocarbamic acid co-treated with the compound] results in increased expression of HYAL3 mRNA (PMID 15477007)
- the compound inhibits the reaction [pyrrolidine dithiocarbamic acid inhibits the reaction [[Tetradecanoylphorbol Acetate co-treated with Ionomycin] results in increased expression of IL2 mRNA]] (PMID 15477007)
- [the compound co-treated with pyrrolidine dithiocarbamic acid] inhibits the reaction [[Tetradecanoylphorbol Acetate co-treated with Ionomycin] results in increased expression of IL2RB mRNA] (PMID 15477007)
- the compound inhibits the reaction [pyrrolidine dithiocarbamic acid promotes the reaction [[Tetradecanoylphorbol Acetate co-treated with Ionomycin] results in increased expression of JUN protein]] (PMID 15477007)
- [the compound co-treated with pyrrolidine dithiocarbamic acid] inhibits the reaction [[Tetradecanoylphorbol Acetate co-treated with Ionomycin] results in increased expression of LCP1 mRNA] (PMID 15477007)
- the compound inhibits the reaction [copper histidine results in increased expression of LDLR mRNA] (PMID 24170205)
- [the compound co-treated with pyrrolidine dithiocarbamic acid] inhibits the reaction [[Tetradecanoylphorbol Acetate co-treated with Ionomycin] results in decreased expression of LTBP4 mRNA] (PMID 15477007)
- the compound inhibits the reaction [pyrrolidine dithiocarbamic acid promotes the reaction [[Tetradecanoylphorbol Acetate co-treated with Ionomycin] results in increased phosphorylation of MAPK1 protein]] (PMID 15477007)
- the compound inhibits the reaction [pyrrolidine dithiocarbamic acid promotes the reaction [[Tetradecanoylphorbol Acetate co-treated with Ionomycin] results in increased phosphorylation of MAPK3 protein]] (PMID 15477007)
- [pyrrolidine dithiocarbamic acid co-treated with the compound] results in increased expression of MT1B mRNA (PMID 15477007)
- [pyrrolidine dithiocarbamic acid co-treated with the compound] results in increased expression of MT1E mRNA (PMID 15477007)
- [pyrrolidine dithiocarbamic acid co-treated with the compound] results in increased expression of MT1F mRNA (PMID 15477007)
- [pyrrolidine dithiocarbamic acid co-treated with the compound] results in increased expression of MT1G mRNA (PMID 15477007)
- [pyrrolidine dithiocarbamic acid co-treated with the compound] results in increased expression of MT1H mRNA (PMID 15477007)
- [pyrrolidine dithiocarbamic acid co-treated with the compound] results in increased expression of MT1X mRNA (PMID 15477007)
- [pyrrolidine dithiocarbamic acid co-treated with the compound] results in increased expression of MTA1 mRNA (PMID 15477007)
- [the compound co-treated with pyrrolidine dithiocarbamic acid] inhibits the reaction [[Tetradecanoylphorbol Acetate co-treated with Ionomycin] results in increased expression of MYC mRNA] (PMID 15477007)
- [the compound co-treated with pyrrolidine dithiocarbamic acid] inhibits the reaction [[Tetradecanoylphorbol Acetate co-treated with Ionomycin] results in decreased expression of NAA80 mRNA] (PMID 15477007)
- [the compound co-treated with pyrrolidine dithiocarbamic acid] inhibits the reaction [[Tetradecanoylphorbol Acetate co-treated with Ionomycin] results in increased expression of NELL1 mRNA] (PMID 15477007)
- [pyrrolidine dithiocarbamic acid co-treated with the compound] results in increased expression of NFE2L2 mRNA (PMID 15477007)
- the compound inhibits the reaction [pyrrolidine dithiocarbamic acid inhibits the reaction [TNF protein results in increased activity of NFKB1 protein]] (PMID 11006087)
- the compound inhibits the reaction [pyrrolidine dithiocarbamic acid inhibits the reaction [TNF protein results in increased degradation of NFKBIA protein]] (PMID 11006087)
- [the compound co-treated with pyrrolidine dithiocarbamic acid] inhibits the reaction [[Tetradecanoylphorbol Acetate co-treated with Ionomycin] results in increased expression of NMI mRNA] (PMID 15477007)
- [the compound co-treated with pyrrolidine dithiocarbamic acid] inhibits the reaction [[Tetradecanoylphorbol Acetate co-treated with Ionomycin] results in increased expression of NR4A3 mRNA] (PMID 15477007)
- [pyrrolidine dithiocarbamic acid co-treated with the compound] results in increased expression of ODC1 mRNA (PMID 15477007)
- [pyrrolidine dithiocarbamic acid co-treated with the compound] results in increased expression of PPP1R10 mRNA (PMID 15477007)
- [the compound co-treated with pyrrolidine dithiocarbamic acid] inhibits the reaction [[Tetradecanoylphorbol Acetate co-treated with Ionomycin] results in increased expression of REL mRNA] (PMID 15477007)
- [the compound co-treated with pyrrolidine dithiocarbamic acid] inhibits the reaction [[Tetradecanoylphorbol Acetate co-treated with Ionomycin] results in increased expression of SLA mRNA] (PMID 15477007)
- the compound promotes the reaction [SP1 protein results in increased expression of SLC31A1 mRNA] (PMID 18483225)
- [the compound results in decreased abundance of Copper] which results in increased expression of SLC31A1 mRNA (PMID 18483225)
- [the compound results in decreased abundance of Copper] which results in decreased expression of SLC31A2 protein (PMID 20194531)
- [[the compound results in decreased abundance of Copper] which results in decreased expression of SLC31A2 protein] which results in increased uptake of and results in increased susceptibility to Cisplatin (PMID 20194531)
- [pyrrolidine dithiocarbamic acid co-treated with the compound] results in increased expression of SNRNP70 mRNA (PMID 15477007)
- [pyrrolidine dithiocarbamic acid co-treated with the compound] results in increased expression of SOD1 mRNA (PMID 15477007)
- [pyrrolidine dithiocarbamic acid co-treated with the compound] results in increased expression of SRGN mRNA (PMID 15477007)
- [the compound co-treated with pyrrolidine dithiocarbamic acid] inhibits the reaction [[Tetradecanoylphorbol Acetate co-treated with Ionomycin] results in increased expression of SRPRA mRNA] (PMID 15477007)
- [the compound co-treated with pyrrolidine dithiocarbamic acid] inhibits the reaction [[Tetradecanoylphorbol Acetate co-treated with Ionomycin] results in decreased expression of TNFRSF1B mRNA] (PMID 15477007)
- the compound inhibits the reaction [[pyrrolidine dithiocarbamic acid results in increased abundance of Copper] which results in increased oxidation of and results in increased expression of TP53 protein] (PMID 11964141)
- [the compound co-treated with pyrrolidine dithiocarbamic acid] inhibits the reaction [[Tetradecanoylphorbol Acetate co-treated with Ionomycin] results in increased expression of TRAF1 mRNA] (PMID 15477007)
- the compound inhibits the reaction [pyrrolidine dithiocarbamic acid inhibits the reaction [[Tetradecanoylphorbol Acetate co-treated with Ionomycin] results in increased expression of TRAF1 mRNA]] (PMID 15477007)
- [the compound co-treated with pyrrolidine dithiocarbamic acid] inhibits the reaction [[Tetradecanoylphorbol Acetate co-treated with Ionomycin] results in decreased expression of TYROBP mRNA] (PMID 15477007)
- [pyrrolidine dithiocarbamic acid co-treated with the compound] results in increased expression of UBE2L6 mRNA (PMID 15477007)
- [pyrrolidine dithiocarbamic acid co-treated with the compound] results in increased expression of UBL4A mRNA (PMID 15477007)
- [the compound co-treated with pyrrolidine dithiocarbamic acid] inhibits the reaction [[Tetradecanoylphorbol Acetate co-treated with Ionomycin] results in increased expression of VIM mRNA] (PMID 15477007)

Effects on cell and tissue processes:
- the compound inhibits the reaction [cupric chloride promotes the reaction [pyrrolidine dithiocarbamic acid results in increased cell death]], in Lung, Cell Line, Tumor (PMID 25070243)
- the compound inhibits the reaction [cupric chloride promotes the reaction [pyrrolidine dithiocarbamic acid results in decreased cell population proliferation]], in Lung, Cell Line, Tumor (PMID 25070243)
- the compound inhibits the reaction [Copper Sulfate promotes the reaction [Disulfiram results in increased negative regulation of cell population proliferation]], in Prostate, Cell Line, Tumor (PMID 25320179)
- the compound inhibits the reaction [Disulfiram results in increased negative regulation of cell population proliferation], in Prostate, Cell Line, Tumor (PMID 25320179)
- the compound inhibits the reaction [pyrrolidine dithiocarbamic acid results in increased negative regulation of cell population proliferation], in Prostate, Cell Line, Tumor (PMID 25320179)
- the compound inhibits the reaction [Copper Sulfate promotes the reaction [Disulfiram results in increased positive regulation of apoptotic process]], in Prostate, Cell Line, Tumor (PMID 25320179)
- the compound inhibits the reaction [Disulfiram results in increased positive regulation of apoptotic process], in Prostate, Cell Line, Tumor (PMID 25320179)
- the compound results in decreased positive regulation of cell migration, in Pulmonary Artery, Endothelial Cells, Cells, Cultured (PMID 24614111)
- the compound results in decreased positive regulation of cell population proliferation, in Pulmonary Artery, Endothelial Cells, Cells, Cultured (PMID 24614111)
- the compound inhibits the reaction [Disulfiram results in increased positive regulation of reactive oxygen species biosynthetic process], in Prostate, Cell Line, Tumor (PMID 25320179)

Compound: bathocuproine sulfonate (MeSH C028559)
